SEED subsystem: Pyruvate Alanine Serine Interconversions

=========Variant codes======================

1.0 - Organisms that need external alanine and serine (only have racemaces)
2.0 - Organisms that can make serine from pyruvate but require external alanine
3.0 - Organisms that can make both serine and alanine from pyruvate and can also import both
4.0 - Organisms that can make both serine and alanine (from D-alanine) and appear not to transport them
5.0 - Organisms that make both alanine and serine from pyruvate and use alanine dehydrogenase
6.0 - Organisms that can make alanine from pyruvate but have no alanine-serine connection
(-1) Organisms that do not have any pyruvate-serine-alanine interconversion pathways

=========Overview:=======================

In several organisms, Alanine dehydrogenase bears significant similarity to NAD(P) transhydrogenase alpha subunit (EC 1.6.1.2)--on the order of 10^-25 which preforms a similar function but no annotation changes were made considering the significant support by other sources of the NAD(P) transhydrogenase alpha subunit (EC 1.6.1.2) annotation.

Functional role of EC 4.3.1.17 SerD was screened for similarity and found to be annotated equally as serine deaminase as well as serine dehydratase for which every match had >99% similarity and all EC numbers were the same. Since this annotation only occured in this subsystem, the functional roles were changed to be consistant as L-Serine dehydratase (EC 4.3.1.17) which is preferentially used over serine deaminase (EC 4.3.1.17) in other databases such as NCBI and Uniprot.

D-Alanine aminotransferase annotations changed across a broad variety of organisms from D-Alanine aminotransferase to D-Alanine aminotransferase (EC 2.6.1.21)--only EC # was missing. D-Alanine aminotransferase (EC 2.6.1.21) also occurs in Peptidoglycan biosynthesis with a matching annotation

D-Serine deaminase (EC 4.3.1.18) was annotated across a variety of genomes that had it previously annotated as small protein involved in amino acid metabolism and had probability similarity with E.coli dsdA gene of
Upon location of gene YDR111C in Saccharomyces cerevisiae and its definition as an alanine aminotransferase in KEGG it's annotation was made--it had not previously been personally annotated--to a putative alanine transaminase (glutamyc pyruvic transaminase) (EC 2.6.1.2) which describes its role in teh reaction L-alanine + 2-oxoglutarate = pyruvate + L-glutamate a bit better than alanine aminotransferase. This gene had not previously existed in other subsystems so it's annotation was carried across organisms with sequence e values of
Any gene for 2.6.1.12 could not be found in any organism either through KEGG or in other subsystems of SEED.

Similarly, no genes could be found for the enzyme 5.1.1.10 in any organisms in either KEGG, ecocyc, SEED or the ERGO database

The gene AlaGAT (2.6.1.44) when it was first found in Prochlorococcus marinus subsp. marinus str. (evidence of presence of the gene gathered from KEGG) was frequently annotated as the enzyme that catalyzes the reactions serine+pyruvate-> L-alanine + hydroxypyruvate as well as L-alanine + glyoxylate -> pyruvate + glycine. I found no corroborating evidence for the former reaction so in this subsystem only the latter is represented however, the functional annotations for the genes that mentioned both functions have been created as multi-functional genes with both.

Also Ala3OAT Omega-amino acid--pyruvate aminotransferase (EC 2.6.1.18)is highly similar to Adenosylmethionine-8-amino-7-oxononanoate aminotransferase (EC 2.6.1.62) in multiple organisms and may need a change of annotation

L-serine dehydratase is an alias of L-serine deaminase with the same EC number 4.3.1.17

The reaction L-Alanine:2-oxo-acid aminotransferase (EC 2.6.1.12) catalyzes the reaction L-alanine + a 2-oxo acid = pyruvate + an L-amino acid and should be included in this subsystem but no genes in any organism could be located for a sequence homology search

The reaction L-amino acid racemase (EC 5.1.1.10) catalyzes the general reaction L-Serine to D-Serine and in general alternates an L-amino acid with a D-amino acid. No genes in any organisms could be found for this particular reaction but it should be included if found.




AlaTA appears to be only in eukaryotic pathways




ScenarioInput CompoundsOutput CompoundsPaint on MapStatus in 240292.3



Glycine, serine and threonine metabolism (link to KEGG)D-Alanine metabolism (link to KEGG)Alanine, aspartate and glutamate metabolism (link to KEGG)Valine, leucine and isoleucine degradation (link to KEGG)beta-Alanine metabolism (link to KEGG)Reactions not in Maps 
ReactionReactantsProductsIn ScenariosIn Organism